Pofut2 (MGI:MGI:1916863)
Organism: Mus musculus
Type: Gene Ontology causal activity model

Annotated activities:
- Pofut2 has fucosyltransferase activity [direct assay: PMID 20637190]
- Pofut2 acts causally upstream of or within regulation of gene expression [mutant phenotype: PMID 20637190]
- Pofut2 acts causally upstream of or within mesoderm formation [mutant phenotype: PMID 20637190]
- Pofut2 acts causally upstream of or within protein O-linked glycosylation via fucose [mutant phenotype: PMID 20637190]
- Pofut2 acts causally upstream of or within regulation of epithelial to mesenchymal transition [mutant phenotype: PMID 20637190]